An enzyme

## Reaction
* 1-phosphatidyl-myo-inositol 3,4-bisphosphate + H2O = 1-phosphatidyl-1D-myo-inositol 3-phosphate + phosphate

## Reactions in KEGG
* D-myo-Inositol 3,4-bisphosphate + H2O <=> 1D-myo-Inositol 3-phosphate + Orthophosphate (R04372)
* 1D-myo-Inositol 1,3,4-trisphosphate + H2O <=> D-myo-Inositol 1,3-bisphosphate + Orthophosphate (R10950)
* 1-Phosphatidyl-1D-myo-inositol 3,4-bisphosphate + H2O <=> 1-Phosphatidyl-1D-myo-inositol 3-phosphate + Orthophosphate (R07299)

## Substrates
* 1-phosphatidyl-myo-inositol 3,4-bisphosphate; H2O

## Products
* 1-phosphatidyl-1D-myo-inositol 3-phosphate; phosphate

## Pathways
* Inositol phosphate metabolism (map00562)
* Metabolic pathways (map01100)

This enzyme is phosphatidylinositol-3,4-bisphosphate 4-phosphatase.
EC 3.1.3.66
Class: Hydrolases > Acting on ester bonds > Phosphoric-monoester hydrolases
Systematic name: 1-phosphatidyl-1D-myo-inositol-3,4-bisphosphate 4-phosphohydrolase
Also called: inositol-3,4-bisphosphate 4-phosphatase; D-myo-inositol-3,4-bisphosphate 4-phosphohydrolase; phosphoinositide 4-phosphatase; inositol polyphosphate 4-phosphatase; inositol polyphosphate 4-phosphatase type II

## Comment
* Mg2+-independent. This enzyme still works when the 2,3-bis(acyloxy)propyl group is removed, i.e., it hydrolyses Ins(1,3,4)P3 to Ins(1,3)P2. It also converts Ins(3,4)P2 into Ins-3-P.

## Orthologs
* inositol polyphosphate-4-phosphatase (INPP4, K01109): human INPP4A, INPP4B

## History
* EC 3.1.3.66 created 1992, modified 2002

## References
* Howell S et al. Evidence for at least four different inositol bisphosphatases in bovine brain. Eur J Biochem 183:169-72 (1989) PMID:2546770
* Norris FA et al. The isolation and characterization of cDNA encoding human and rat brain inositol polyphosphate 4-phosphatase. J Biol Chem 270:16128-33 (1995) PMID:7608176
* Norris FA et al. The cDNA cloning and characterization of inositol polyphosphate 4-phosphatase type II. Evidence for conserved alternative splicing in the 4-phosphatase family. J Biol Chem 272:23859-64 (1997) PMID:9295334
